Organism: Arabidopsis thaliana
Source: AraCyc 15.0

Steps:
1. 3,8-divinyl chlorophyllide a + NADPH + H+ => chlorophyllide a + NADP+ (EC 1.3.1.75)
   no enzyme is linked to this step in the database
2. H+ + chlorophyllide a + phytyl diphosphate <=> chlorophyll a + diphosphate (EC 2.5.1.62)
   enzyme: chlorophyll synthetase, encoded by G4 (AT3G51820.1); evidence: experimental

Genes (1): G4

This is the pathway chlorophyll a biosynthesis I

Identifier: PWY-5086
Pathway class: Chlorophyll a Biosynthesis
Linked pathways: chlorophyllide a -> 3,8-divinyl-chlorophyllide a biosynthesis I (aerobic, light-dependent)
Evidence: experimental
References: PMID 12530542, 11501754

Summary:
General Information: Chlorophyll a (Chla) and chlorophyll b (Chlb) are the light harvesting pigments that function to capture photons and transfer them to the reaction centers. Chla and Chlb share the same structure except for the side chain at C-7 which is a methyl group in Chla and a formyl group in Chlb. Chla biosynthesis occurs via a number of routes including the esterification of chlorophyllide a with phytyl diphosphate (this pathway).

Enzyme Information: The enzyme responsible for the esterification reaction (chlorophyll synthase) was shown to prefer phytyl diphosphate to geranylgeranyl diphosphate as cosubstrate, and could perform the esterification reaction both with Chla and Chlb.
